# Transferred to 3.4.23.12
EC 3.4.99.4
Class: Hydrolases > Acting on peptide bonds (peptidases) > Endopeptidases of unknown catalytic mechanism (sub-subclass is currently empty)

[Comment]
- Transferred entry: aspartylendopeptidase. Now EC 3.4.23.12, nepenthesin

[History]
- EC 3.4.99.4 created 1972, deleted 1978
